Pathway figure: Aspirin promotes immunity to cancer metastasis by releasing T cells from TX-mediated suppression
Paper: Platelet activation, aspirin, and cancer: From basic science to clinical trials. Carlo Patrono, et al. Pharmacol Rev. 2026 Jan 01;78(1). PMC7619208, F7
Candidate Homo sapiens genes, from OCR of the figure and alias matching: MT-CO1, ARHGEF1, RHOA

Caption: Activated platelets synthesize and release TXA2, which binds to its receptor (TP) on T cells. This binding activates ARHGEF1, a guanine exchange factor that converts inactive GDP-bound Ras homolog family member A (RhoA) into its active GTP-bound form. The activation of RhoA inhibits T-cell receptor-driven kinase pathways, T-cell proliferation, and effector functions, ultimately suppressing antimetastatic immunity. The production of TXA2 by platelets depends on COX-1, which aspirin can inhibit. As a result, aspirin effectively releases T cells from TXA2-mediated suppression. Reproduced from Yang et al4 under the terms of the Creative Commons CC BY license
